weifuchun
Rattus norvegicus, Comparative Toxicogenomics Database, MeSH C000708357

Interactions in context:
- weifuchun inhibits the reaction [Methylnitronitrosoguanidine results in increased expression of BCL2 protein] (PMID 36403744)
- weifuchun inhibits the reaction [Methylnitronitrosoguanidine results in increased expression of CD14 protein] (PMID 36403744)
- weifuchun inhibits the reaction [Methylnitronitrosoguanidine results in increased expression of CDK4 protein] (PMID 36403744)
- weifuchun inhibits the reaction [Methylnitronitrosoguanidine results in increased expression of HES1 protein] (PMID 36403744)
- weifuchun inhibits the reaction [Methylnitronitrosoguanidine results in increased expression of HES6 protein] (PMID 36403744)
- weifuchun inhibits the reaction [Methylnitronitrosoguanidine results in increased expression of HIF1A protein] (PMID 36403744)
- weifuchun inhibits the reaction [Methylnitronitrosoguanidine results in increased expression of IL6 protein] (PMID 36403744)
- weifuchun inhibits the reaction [Methylnitronitrosoguanidine results in increased expression of TLR2 protein] (PMID 36403744)
- weifuchun inhibits the reaction [Methylnitronitrosoguanidine results in increased expression of TNF protein] (PMID 36403744)
- weifuchun inhibits the reaction [Methylnitronitrosoguanidine results in increased expression of VCAM1 protein] (PMID 36403744)

Effects on cell and tissue processes:
- weifuchun inhibits the reaction [Methylnitronitrosoguanidine results in increased alkaline phosphatase activity], in Stomach (PMID 36403744)
- weifuchun inhibits the reaction [Methylnitronitrosoguanidine results in decreased macrophage proliferation], in Blood (PMID 36403744)
- weifuchun affects the reaction [Methylnitronitrosoguanidine affects T cell proliferation], in Blood (PMID 36403744)
